# Continuous Tremor
Organism: Homo sapiens
Source: DisGeNet, disease

Members (9):
- ACHE, ADORA2A, ADRB2, ATP7A, CHRM4, CYP2D6, HTR1A, SCN8A, TRH